BglR regulon
Glaciecola sp. HTCC2999, RegPrecise 3

Biological process: Beta-glucosides utilization
Effector: Beta-glucoside
Regulator family: LacI
Regulator locus tag: GHTCC_010100001614
Regulog: BglR - Alteromonadales
Regulator type: Transcription factor
Regulation mode: repressor
Size: 10 genes in 4 operons
Method: comparative genomics reconstruction; positions are relative to the first gene's start codon

Regulated operons:
- bglA1-bglR-bglT3-GHTCC_010100001624. Site: AAATGAAAGCGCTTTCATTG at -103 (score 6.3). Genes: bglA1 (GHTCC_010100001609): Cytoplasmic beta-glucosidase (EC 3.2.1.21); bglR (GHTCC_010100001614): Transcriptional regulator of beta-glucosides utilization, LacI family; bglT3 (GHTCC_010100001619): Predicted beta-glucoside transporter, MFS family; GHTCC_010100001624: TonB-dependent receptor.
- GHTCC_010100003724. Site: AAATGTAAGCGCTTACATTT at -99 (score 6.7). Genes: GHTCC_010100003724: Endo-1,3(4)-beta-glucanase.
- lamA-omp(Bgl)2. Sites: CTGTGGAAGCGCTTACATTT at -110 (score 5.9); AGATGTAAGCGCTTACATCA at -68 (score 6.2). Genes: lamA (GHTCC_010100001564): Beta-glucanase precursor (EC 3.2.1.73); omp(Bgl)2 (GHTCC_010100001569): Predicted beta-glucoside specific TonB-dependent outer membrane receptor.
- glcP-bglA2-lamA. Site: CAATGAAAGCGCTTTCATTT at -72 (score 6.2). Genes: glcP (GHTCC_010100001604): Predicted glucose transporter in beta-glucoside utilization gene cluster; bglA2 (GHTCC_010100001599): Periplasmic beta-glucosidase (EC 3.2.1.21); lamA (GHTCC_010100001594): Predicted glucose transporter in beta-glucoside utilization gene cluster.
